MNXR204108: reaction in the MetaNetX namespace

Reaction: acetyl-CoA + L-isoleucine = N-acetyl-L-isoleucine + H(+) + CoA
Mass and charge balanced.
Compounds:
- acetyl-CoA (MNXM1104266; chebi:57288), C23H34N7O17P3S, charge -4, SMILES CC(=O)SCCNC(=O)CCNC(=O)[C@H](O)C(C)(C)COP(=O)([O-])OP(=O)([O-])OC[C@H]1O[C@@H](N2C=NC3=C2N=CN=C3N)[C@H](O)[C@@H]1OP(=O)([O-])[O-]
- L-isoleucine (MNXM728337; chebi:58045), C6H13NO2, charge 0, SMILES CC[C@H](C)[C@H]([NH3+])C(=O)[O-]
- N-acetyl-L-isoleucine (MNXM1368467; chebi:133735), C8H14NO3, charge -1, SMILES CC[C@H](C)[C@H](NC(C)=O)C(=O)[O-]
- H(+) (MNXM1; mnx:PROTON), H, charge 1, SMILES [H+]
- CoA (MNXM727276; chebi:57287), C21H32N7O16P3S, charge -4, SMILES CC(C)(COP(=O)([O-])OP(=O)([O-])OC[C@H]1O[C@@H](N2C=NC3=C2N=CN=C3N)[C@H](O)[C@@H]1OP(=O)([O-])[O-])[C@@H](O)C(=O)NCCC(=O)NCCS

The same reaction in each source database:
- VMH ACILEm: Acetyl-CoA + L-isoleucine => h + Coenzyme A + Acetyl Isoleucine (Chemspider Id: 9964364)
